Apoptosis of T cells and the control of inflammatory bowel disease: therapeutic implications
Apoptosis of T cells and the control of inflammatory bowel disease: therapeutic implications. J Mudter, et al. Gut. 2007 Feb;56(2):293-303. PMC1856765, F3

Apoptotic pathways. The extrinsic pathway is initiated by death receptor–ligand interaction (FAS/CD95 and FASL, tumour necrosis factor (TNF) receptor 1 (TNFR1) and TNF, TRAIL‐R and TRAIL, and others). On receptor–ligand binding, the intracellular death domain of the death receptor attracts the intracellular adaptor molecule, Fas‐associated death domain (FADD). The adaptor molecule recruits caspases 8 and 10, forming the death‐inducing signal complex (DISC), where they are cleaved and activated. In some cells, these initiator caspases are sufficient to activate effector caspases 3, 6 and 7 (type I cells). Some other cell types require the mitochondrial pathway to amplify their death signals (type II cells). In this case, caspase 8 or 10 activates the Bcl2‐interacting domain (BID), which translocates to mitochondria and induces release of cytochrome c. Cytochrome c itself interacts with apoptotic protease‐activating factor 1 (APAF1) and the inactive form of caspase 9, termed the apoptosome. This complex cleaves and activates caspase 9 in an adenosine triphosphate‐dependent manner. Consecutively, effector caspases 3, 6 and 7 are activated. Important counter‐regulatory factors of apoptosis are antiapoptotic members of the Bcl family (Bcl2 and BclXL) and the FLICE inhibitory protein (FLIP). The FLICE inhibitory protein inhibits the activation of initiator caspases 8 and 10. The intrinsic pathway is classically mediated by mitochondria. Pro‐apoptotic signals cause the perturbation of the mitochondrial membrane, with consecutive release of cytochrome c into the cytoplasm. The activation of the intrinsic apoptotic pathway is held in balance between pro‐apoptotic factors such as BAX and BAK, and inhibitory factors such as Bcl2 and BclXL. The unbalanced expression of either pro‐apoptotic or apoptotic factors thus perturbs the equilibrium of cell homeostasis towards apoptosis or enhanced survival. An important regulator molecule is p53, which is the guard of cell integrity. On detection of genomic DNA damage or high cell stress, p53 translocates from the cytoplasm to the nucleus to initiate transcription of pro‐apoptotic factors.

Possible Homo sapiens genes, matched automatically to the figure's text: FAS, FADD, BID, BAX
